NRAS mutant melanoma – undrugable?
NRAS mutant melanoma – undrugable?. Christian Posch, et al. Oncotarget. 2013 Apr;4(4):494-495. PMC3720596, F1

Wild type NRAS (top left) cycles between an inactive GDP-bound and active GTP-bound state, whereas mutations in G12, G13 and Q61 prevent hydrolysis of GTP, locking mutant NRAS in its GTP-bound, active state (top right) which results in permanent, stimulus independent downstream signaling. NRAS-GTP activates downstream effectors of the MAPK and PI3K/mTOR pathway (dark blue boxes). Schematic of the cell cycle pathway (light blue) and interaction sites of the specific inhibitors in the different cascades (red lines). (RTK: receptor tyrosine kinases, GAP: GAPase activating protein, GEF: guanosine exchange factor, MEKi: MEK inhibitor, PI3K/mTORi: PI3K/mTOR inhibitor, CDKi4,6: CDK4,6 inhibitor)

Candidate Homo sapiens genes, from OCR of the figure and alias matching: NRAS, CDKN2A, CCND1, MTOR
